p38 MAPK signaling pathway

Organism: Homo sapiens
Source: NCI-Nature Pathway Interaction Database p38_mkk3_6pathway

Steps (the source gives no order; links and order are inferred where one step's product is used by another):

Reaction 1: Complex assembly
Reaction: Rac1 [plasma membrane] + OSM/MEKK3 [cytoplasm] → RAC1/OSM/MEKK3 {active} [plasma membrane]
Positive regulators: the process hyperosmotic response
Where:
  OSM/MEKK3 = complex of OSM (CCM2), MEKK3 (MAP3K3)
  RAC1/OSM/MEKK3 {active} = complex of Rac1, OSM (CCM2), MEKK3 (MAP3K3)
PMID: 14634666
Leads to: step 2

Reaction 2: Complex assembly
Reaction: RAC1/OSM/MEKK3 {active} [plasma membrane] + MKK3 (MAP2K3) → RAC1/OSM/MEKK3/MKK3 {active} [plasma membrane]
Where:
  RAC1/OSM/MEKK3/MKK3 {active} = complex of Rac1, OSM (CCM2), MEKK3 (MAP3K3), MKK3 (MAP2K3) {O-phospho-L-serine at 218, O-phospho-L-threonine at 222}
PMID: 14634666
Leads to: step 3

Reaction 3: Complex assembly
Inputs: RAC1/OSM/MEKK3/MKK3 {active}
Compartment: plasma membrane

Reaction 4
Reaction: TRAF6 → TRAF6 {active, ubiquitinylated lysine}
Catalysed by: TAB2
Positive regulators: the process response to stress
PMID: 15836773
Leads to: step 5

Reaction 5: Complex assembly
Reaction: TAB family + TAK1 (MAP3K7) → TAK1/TAB family {active, form 1}
Catalysed by: TRAF6 {active, ubiquitinylated lysine}
Inhibitors (-): p38alpha-beta-active (MAPK14) {active}
Where:
  TAB family = any of TAB2, TAB1
  TAK1/TAB family {active, form 1} = complex of TAK1 (MAP3K7) {active}, TAB family
  p38alpha-beta-active (MAPK14) {active} = any of p38 alpha (MAPK14) {active, O-phospho-L-threonine at 180, O4'-phospho-L-tyrosine at 182}, p38 beta (MAPK11) {active, O-phospho-L-threonine at 180, O4'-phospho-L-tyrosine at 182}
PMID: 11460167, 14592977, 8638164
Leads to: step 6, step 7

Reaction 6
Reaction: MKK6 (MAP2K6) → MKK6 (MAP2K6) {active, O-phospho-L-serine at 207, O-phospho-L-threonine at 211}
Catalysed by: TAK1/TAB family {active, form 1}
PMID: 11460167, 8663074

Reaction 7
Reaction: MKK3 (MAP2K3) → MKK3 (MAP2K3) {active, O-phospho-L-serine at 218, O-phospho-L-threonine at 222}
Catalysed by: TAK1/TAB family {active, form 1}
PMID: 8663074

Reaction 8
Reaction: TAO family → TAO family-active (TAOK1) {active}
Catalysed by: ATM {active, O-phospho-L-serine at 1981}
Positive regulators: the process response to DNA damage stimulus
Where:
  TAO family = any of TAO3 (TAOK3), TAO2 (TAOK2), TAO1 (TAOK1)
  TAO family-active (TAOK1) {active} = any of TAO3 (TAOK3) {active, O-phospho-L-serine at 324}, TAO2 (TAOK2) {active}, TAO1 (TAOK1) {active, O-phospho-L-threonine at 643, O-phospho-L-threonine at 785, O-phospho-L-serine at 990}
PMID: 17396146, 10848581
Leads to: step 9, step 10

Reaction 9
Reaction: MKK3 (MAP2K3) → MKK3 (MAP2K3) {active, O-phospho-L-serine at 218, O-phospho-L-threonine at 222}
Catalysed by: TAO family-active (TAOK1) {active}
PMID: 9786855, 17396146

Reaction 10
Reaction: MKK6 (MAP2K6) → MKK6 (MAP2K6) {active, O-phospho-L-serine at 207, O-phospho-L-threonine at 211}
Catalysed by: TAO family-active (TAOK1) {active}
PMID: 9786855, 17396146

Reaction 11: Complex assembly
Reaction: 2 MTK1 (MAP3K4) {inactive} + GADD45 family → GADD45/MTK1/MTK1
Positive regulators: the process response to stress
Where:
  GADD45 family = any of GADD45B, GADD45A, GADD45G
  GADD45/MTK1/MTK1 = complex of GADD45 family, 2 MTK1 (MAP3K4) {active, O-phospho-L-threonine at 1493}
PMID: 9305639, 17242196, 9827804, 12052864
Leads to: step 12

Reaction 12
Reaction: MKK6 (MAP2K6) → MKK6 (MAP2K6) {active, O-phospho-L-serine at 207, O-phospho-L-threonine at 211}
Catalysed by: GADD45/MTK1/MTK1
PMID: 17242196, 9827804, 12052864

Reaction 13
Reaction: ASK1/thioredoxin {inactive} + TRAF6 → TRAF6/ASK1 {active} + thioredoxin (TXN)
Catalysed by: LPS
Positive regulators: the process response to oxidative stress
Where:
  ASK1/thioredoxin {inactive} = complex of thioredoxin (TXN), ASK1 (MAP3K5)
  TRAF6/ASK1 {active} = complex of ASK1 (MAP3K5) {O-phospho-L-threonine at 838}, TRAF6
PMID: 15864310, 16129676, 9564042
Leads to: step 14, step 15

Reaction 14
Reaction: MKK6 (MAP2K6) → MKK6 (MAP2K6) {active, O-phospho-L-serine at 207, O-phospho-L-threonine at 211}
Catalysed by: TRAF6/ASK1 {active}
PMID: 8974401, 9564042

Reaction 15
Reaction: MKK3 (MAP2K3) → MKK3 (MAP2K3) {active, O-phospho-L-serine at 218, O-phospho-L-threonine at 222}
Catalysed by: TRAF6/ASK1 {active}
PMID: 8974401

Reaction 16
Reaction: ASK1/thioredoxin {inactive} + TRAF2 → thioredoxin (TXN) + TRAF2/ASK1 {active}
Positive regulators: the process response to oxidative stress
Where:
  TRAF2/ASK1 {active} = complex of ASK1 (MAP3K5) {O-phospho-L-threonine at 838}, TRAF2
PMID: 10688666, 9774977, 16129676, 9564042
Leads to: step 17, step 18

Reaction 17
Reaction: MKK6 (MAP2K6) → MKK6 (MAP2K6) {active, O-phospho-L-serine at 207, O-phospho-L-threonine at 211}
Catalysed by: TRAF2/ASK1 {active}
PMID: 9774977, 8974401

Reaction 18
Reaction: MKK3 (MAP2K3) → MKK3 (MAP2K3) {active, O-phospho-L-serine at 218, O-phospho-L-threonine at 222}
Catalysed by: TRAF2/ASK1 {active}
PMID: 8974401

Reaction 19: Complex assembly
Reaction: ASK1 (MAP3K5) + CaM/Ca2+/CAMKIIB {active} → CaM/Ca2+/CAMKIIB/ASK1 {active}
Where:
  CaM/Ca2+/CAMKIIB {active} = complex of CaM, CAMKIIB (CAMK2B) {active, O-phospho-L-serine at 12, O-phospho-L-serine at 13, O-phospho-L-threonine at 200}, Ca2+
  CaM/Ca2+/CAMKIIB/ASK1 {active} = complex of ASK1 (MAP3K5) {O-phospho-L-threonine at 838}, CaM, CAMKIIB (CAMK2B) {active, O-phospho-L-serine at 12, O-phospho-L-serine at 13, O-phospho-L-threonine at 200}, Ca2+
PMID: 14749717
Leads to: step 20, step 21

Reaction 20
Reaction: MKK3 (MAP2K3) → MKK3 (MAP2K3) {active, O-phospho-L-serine at 218, O-phospho-L-threonine at 222}
Catalysed by: CaM/Ca2+/CAMKIIB/ASK1 {active}
PMID: 8974401

Reaction 21
Reaction: MKK6 (MAP2K6) → MKK6 (MAP2K6) {active, O-phospho-L-serine at 207, O-phospho-L-threonine at 211}
Catalysed by: CaM/Ca2+/CAMKIIB/ASK1 {active}
PMID: 8974401

Reaction 22
Inputs: MKK3 (MAP2K3) {active, O-phospho-L-serine at 218, O-phospho-L-threonine at 222}

Reaction 23
Reaction: MKK6 (MAP2K6) → MKK6 (MAP2K6) {active, O-phospho-L-serine at 207, O-phospho-L-threonine at 211}
Catalysed by: ASK1/ASK2 {active}
Where:
  ASK1/ASK2 {active} = complex of ASK1 (MAP3K5) {O-phospho-L-threonine at 838}, ASK2 (MAP3K6) {O-phospho-L-threonine at 806}
PMID: 17210579

Reaction 24
Reaction: MKK3 (MAP2K3) → MKK3 (MAP2K3) {active, O-phospho-L-serine at 218, O-phospho-L-threonine at 222}
Catalysed by: MEKK1 (MAP3K1) {active, O-phospho-L-threonine at 1400, O-phospho-L-threonine at 1412}
PMID: 9639556, 17143273

Reaction 25
Reaction: MKK3 (MAP2K3) → MKK3 (MAP2K3) {active, O-phospho-L-serine at 218, O-phospho-L-threonine at 222}
Catalysed by: MLK2 (MAP3K10) {active}
PMID: 9639556

Reaction 26
Inputs: MKK3 (MAP2K3) {active, O-phospho-L-serine at 218, O-phospho-L-threonine at 222}

Reaction 27
Inputs: MKK6 (MAP2K6) {active, O-phospho-L-serine at 207, O-phospho-L-threonine at 211}

Reaction 28
Reaction: MKK6 (MAP2K6) → MKK6 (MAP2K6) {active, O-phospho-L-serine at 207, O-phospho-L-threonine at 211}
Catalysed by: MLK2 (MAP3K10) {active}
PMID: 9639556

Reaction 29
Reaction: MKK6 (MAP2K6) → MKK6 (MAP2K6) {active, O-phospho-L-serine at 207, O-phospho-L-threonine at 211}
Catalysed by: MEKK1 (MAP3K1) {active, O-phospho-L-threonine at 1400, O-phospho-L-threonine at 1412}
PMID: 9639556, 17143273

Reaction 30
Inputs: MKK6 (MAP2K6) {active, O-phospho-L-serine at 207, O-phospho-L-threonine at 211}

Members (27): ATM, CAMK2B, CCM2, GADD45A, GADD45B, GADD45G, MAP2K3, MAP2K6, MAP3K1, MAP3K10, MAP3K3, MAP3K4, MAP3K5, MAP3K6, MAP3K7, MAPK11, MAPK14, P62158, RAC1, TAB1, TAB2, TAOK1, TAOK2, TAOK3, TRAF2, TRAF6, TXN